MNXR169871: reaction in the MetaNetX namespace

Reaction: UDP (MNXM1102128) + H(+) (MNXM1) + 16alpha,17beta-estriol 3-O-(beta-D-glucuronate) (MNXM52631) = UDP-alpha-D-glucuronate (MNXM1104890) + 16alpha,17beta-estriol (MNXM2673)
Mass and charge balanced.
Compounds:
- UDP (MNXM1102128; chebi:58223), C9H11N2O12P2, charge -3, SMILES O=C1C=CN([C@@H]2O[C@H](COP(=O)([O-])OP(=O)([O-])[O-])[C@@H](O)[C@H]2O)C(=O)N1
- H(+) (MNXM1; mnx:PROTON), H, charge 1, SMILES [H+]
- 16alpha,17beta-estriol 3-O-(beta-D-glucuronate) (MNXM52631; chebi:136649), C24H31O9, charge -1, SMILES C[C@]12CC[C@@H]3C4=C(C=C(O[C@@H]5O[C@H](C(=O)[O-])[C@@H](O)[C@H](O)[C@H]5O)C=C4)CC[C@H]3[C@@H]1C[C@@H](O)[C@@H]2O
- UDP-alpha-D-glucuronate (MNXM1104890; chebi:58052), C15H19N2O18P2, charge -3, SMILES O=C1C=CN([C@@H]2O[C@H](COP(=O)([O-])OP(=O)([O-])O[C@H]3O[C@H](C(=O)[O-])[C@@H](O)[C@H](O)[C@H]3O)[C@@H](O)[C@H]2O)C(=O)N1
- 16alpha,17beta-estriol (MNXM2673; chebi:27974), C18H24O3, charge 0, SMILES C[C@]12CC[C@@H]3C4=C(C=C(O)C=C4)CC[C@H]3[C@@H]1C[C@@H](O)[C@@H]2O

The same reaction in each source database:
- Rhea 52468: 16alpha,17beta-estriol + UDP-alpha-D-glucuronate = 16alpha,17beta-estriol 3-O-(beta-D-glucuronate) + UDP + H(+)
